Curated chemical-gene interactions, Comparative Toxicogenomics Database
Organism: Rattus

Interactions in context:
- GSTT1 protein affects the metabolism of the compound (PMID 1848757)

Compound: 1,2-epoxy-3-(p-nitrophenoxy)propane (MeSH C007606)
